Relations of Homo sapiens PPARD in Comparative Toxicogenomics Database, through Pathway Commons
Gene-to-gene relations here were derived automatically, often by joining two papers through a shared chemical. They need not mean that one gene acts on the other.

PPARD catalyses a step that follows the step catalysed by ACHE [PMID 23688862, 29289645]; AKT1 [PMID 29289645, 32045588]; ANGPTL4 [PMID 28842503, 29289645]; APOA5 [PMID 24097064, 29289645]; APOC3 [PMID 24097064, 29289645]; CETP [PMID 17931083, 25914138, 29289645]; DGAT2 [PMID 25164810, 25745068, 29289645]; FADS2 [PMID 11916926, 29289645]; FASN [PMID 18482975, 26670611, 29289645]; INS [PMID 29289645]; IRS1 [PMID 10591678, 29289645]; LPL [PMID 18698144, 22662114, 29289645]; MET [PMID 29289645, 32045588]; MIR125A [PMID 29289645, 33952798]; NR1I2 [PMID 22790967, 29289645]; NR5A2 [PMID 29289645, 29515023]; PCYT1A [PMID 18930839, 29289645]; PEBP1 [PMID 26670611, 29289645]; PKM [PMID 18482975, 29289645]; PLPP6 [PMID 18930839, 29289645]; PML [PMID 29289645, 32929351]; PON1 [PMID 14996478, 29289645]; PPARA [PMID 20404010, 29289645]; PRKAA2 [PMID 18482975, 29289645]; SIRT1 [PMID 18482975, 29289645].
PPARD catalyses a step that follows the step catalysed by SLC27A5 [PMID 22531947, 29289645]; TRIB1 [PMID 24097064, 29289645].
PPARD changes the state of AKT1 [PMID 19906781]; CASP3 [PMID 35955783]; NOS3 [PMID 19906781].
PPARD controls expression of ABHD3 [PMID 16197558]; ACADM [PMID 16197558]; ACADVL [PMID 16197558]; ANGPTL4 [PMID 16197558, 24464939, 28962521, 29729928]; CDKN1A [PMID 16091736]; CEBPA [PMID 16197558]; CPT1A [PMID 16197558]; DDIT4 [PMID 16197558]; ECH1 [PMID 16197558]; FA2H; FABP1 [PMID 16197558]; HADHA [PMID 16197558]; HMGCS2 [PMID 16197558]; HSDL2 [PMID 16197558]; KIZ [PMID 16197558]; LIPC [PMID 16197558]; MMP9 [PMID 23737761]; NEDD9 [PMID 16197558]; NOS3; PCK1 [PMID 16197558]; PDZK1 [PMID 16197558]; PLIN2 [PMID 16197558, 23737761]; PLTP [PMID 16197558]; RELA [PMID 24464939]; RNU7-65P [PMID 16197558].
PPARD controls expression of SERPINE1 [PMID 16197558]; SIRT1; SLC22A7 [PMID 16197558]; SLC30A10 [PMID 16197558]; SULT2A1 [PMID 16197558]; TRIB2 [PMID 16197558]; YWHAE [PMID 17409426].
PPARD has its expression controlled by IL1B [PMID 32613381]; INS [PMID 32613381, 33476690]; PPARA [PMID 19710929]; TF [PMID 33476690]; TNF [PMID 30547786, 32613381].
PPARD has its state changed by FLG [PMID 16326050, 24380925].
PPARD is affected by 1,4-bis(2-ethylhexyl) sulfosuccinate [PMID 26135921]; 15-deoxy-delta(12,14)-prostaglandin J2 [PMID 17341418]; 2,3,7,8-tetrachlorodibenzodioxine [PMID 21410761, 23152189, 24058054, 33387578]; 2-bromohexadecanoic acid [PMID 21543282, 23150725]; 3,3',5,5'-tetrabromobisphenol A; 3,3',5-triiodo-L-thyronine [PMID 33476690]; 3-isobutyl-1-methyl-7H-xanthine [PMID 33476690]; 4,4'-sulfonyldiphenol [PMID 33885253]; Bisphenol B; CGP 52608 [PMID 28238834]; Clofop [PMID 11779144]; Delta(9)-tetrahydrocannabinol [PMID 30553767]; Eicosapentaenoic Acid [PMID 11172467]; GW 2433; GW 501516 [PMID 19201410, 19667161, 20160399, 20516370, 21484566, 27551952 and 2 more]; GW 7647 [PMID 20143881]; Glucose [PMID 32613381]; Lactic Acid [PMID 30851411]; Monobutylphthalate [PMID 16326050]; Pirarubicin [PMID 25257666]; Pitavastatin [PMID 21554872]; Resveratrol [PMID 12002526, 12569576, 24759758]; Ro 41-5253 [PMID 17290005]; Rosiglitazone [PMID 17310221, 33476690]; Rosmarinic Acid [PMID 33476690].
PPARD is affected by SB 203580 [PMID 17341418]; Sodium oleate [PMID 32613381]; Tetrachlorobisphenol A; Zinc deficiency [PMID 18593933]; acetylsalicylic acid [PMID 12800193, 15646027, 18678619]; aflatoxin B1 [PMID 30157460]; all-trans-retinoic acid [PMID 23724009, 24977338, 33167477]; alpha-linolenic acid [PMID 19667161]; anthra[1,9-cd]pyrazol-6(2H)-one [PMID 17341418]; antimonite [PMID 17400267]; antimycin A [PMID 33512557]; arachidonic acid [PMID 11172467]; aristolochic acid A [PMID 33212167]; arsenite(3-) [PMID 17400267]; benzo[a]pyrene [PMID 20064835, 27901495]; bezafibrate [PMID 11172467, 11779144, 19201410, 19667161, 21816645, 24759758]; bifenthrin; bis(2-ethylhexyl) phthalate [PMID 16455614]; bisphenol A [PMID 21932408, 31319301, 31601247, 37715983]; bisphenol F; butanal [PMID 26079696]; cadmium atom [PMID 35301059, 35955783]; calcitriol [PMID 15890193, 19667161]; cannabidiol [PMID 31518892]; capsaicin [PMID 18769453].
PPARD is affected by casticin [PMID 27862857]; celecoxib [PMID 19682443]; cilnidipine [PMID 25257666]; cisplatin [PMID 33545341]; clofibrate [PMID 11779144]; clofibric acid; cobalt dichloride [PMID 15708366]; copper(II) sulfate [PMID 19549813]; cortisol [PMID 33476690]; crocidolite asbestos [PMID 17331233]; curcumin [PMID 19294764]; cyclosporin A [PMID 20106945, 25562108]; daunorubicin [PMID 25257666]; deguelin [PMID 33512557]; dexamethasone [PMID 19022236, 25047013, 33476690]; dicrotophos [PMID 28302478]; docosahexaenoic acid [PMID 11172467, 19667161]; doxorubicin [PMID 16404146, 25257666, 29803840]; ellagic acid [PMID 12002526]; ethanol [PMID 26854922, 28986285, 30319688]; felodipine [PMID 25257666]; fenofibrate [PMID 19201410]; flusilazole [PMID 20143881]; fluvalinate; gemfibrozil [PMID 19201410].
PPARD is affected by hexadecanoic acid [PMID 30547786, 32613381]; hydroquinone [PMID 31256213]; idarubicin [PMID 25257666]; indometacin [PMID 10555149, 17341418, 18678619, 19415698, 21400612]; isorhamnetin [PMID 22992727]; lacidipine [PMID 25257666]; linoleic acid [PMID 11172467, 15708366, 25786526]; methotrexate [PMID 17400583, 21678067]; mithramycin [PMID 20160399]; mono(2-ethylhexyl) phthalate [PMID 27551952]; monobenzyl phthalate [PMID 27551952]; naphthoquinone [PMID 23811387]; nemorubicin [PMID 25257666]; niclosamide [PMID 22576131]; nimesulide [PMID 19415698]; norathyriol [PMID 18393431]; octocrylene [PMID 34864131]; okadaic acid [PMID 31115591]; oleic acid [PMID 11172467, 30547786]; orlistat [PMID 33476690]; paracetamol [PMID 21420995, 22230336, 29067470, 33387578]; perflubutane [PMID 23567314]; perfluorododecanoic acid [PMID 23567314]; perfluorohexanesulfonic acid [PMID 23567314, 25812627]; perfluorohexanoic acid [PMID 23567314].
PPARD is affected by perfluorononanoic acid [PMID 23567314, 25812627]; perfluorooctane-1-sulfonic acid [PMID 32790152]; perfluorooctanoic acid [PMID 17047030, 23391484, 23567314, 25812627, 30711707, 32790152 and 1 more]; pioglitazone [PMID 11779144, 19201410, 23150725]; pirinixic acid [PMID 9703482, 19667161, 19710929, 26135921]; pitavastatin [PMID 21554872]; quercetin [PMID 18393431]; rotenone [PMID 28374803, 33512557]; sulindac [PMID 21400612]; sulindac sulfide [PMID 10555149, 11948457, 17409426, 18678619, 21400612]; sulindac sulfone [PMID 11948457]; sunitinib [PMID 31533062]; tebufenpyrad [PMID 33512557]; tert-butyl hydroperoxide [PMID 15336504]; tyrphostin AG 1478 [PMID 17400267]; urethane [PMID 28818685]; valproic acid [PMID 24935251, 29501571]; zoledronic acid [PMID 24714768].
PPARD is in a complex with RORA; RXRA.